Cation efflux system protein cusB (cusB, b0574, UniProt P77239)

Organism: Escherichia coli K-12 MG1655
General function: Involved in transmembrane transport
Specific function: Part of a cation efflux system that mediates resistance to copper and silver

Metabolites
Copper; Hydrogen ion

Gene Ontology
Component: cell part; membrane
Function: protein transporter activity; substrate-specific transporter activity; transporter activity
Process: establishment of localization; protein secretion; protein transport; transport

References
PMID 9278503, PMID 11283292, PMID 12813074, PMID 16738553, PMID 11004187, PMID 8905232, PMID 11399769